Ccbe1 (MGI:MGI:2445053)
GO-CAM causal activity model. Organism: Mus musculus.

Annotated activities:
- Ccbe1 has collagen binding [sequence orthology: PMID 21778431]
- Ccbe1 acts causally upstream of or within lung development [mutant phenotype: PMID 24733830]
- Ccbe1 acts causally upstream of or within respiratory gaseous exchange by respiratory system [mutant phenotype: PMID 24733830]
- Ccbe1 acts causally upstream of or within lymphangiogenesis (results in formation of anatomical entity L5 vertebra) [mutant phenotype: PMID 21778431]
- Ccbe1 acts causally upstream of or within positive regulation of endothelial cell migration [mutant phenotype: PMID 21778431]
- Ccbe1 acts causally upstream of or within respiratory system process [mutant phenotype: PMID 24733830]
- Ccbe1 acts causally upstream of or within lymph vessel development [mutant phenotype: PMID 24733830]
Other statements:
- Ccbe1 (located in extracellular matrix) [sequence orthology: PMID 21778431]